EC 2.3.2.29: aspartate/glutamate leucyltransferase

Reaction catalysed:
- N-terminal L-glutamyl-[protein] + L-leucyl-tRNA(Leu) = N-terminal L-leucyl-L-glutamyl-[protein] + tRNA(Leu) + H(+)
- N-terminal L-aspartyl-[protein] + L-leucyl-tRNA(Leu) = N-terminal L-leucyl-L-aspartyl-[protein] + tRNA(Leu) + H(+)
Comments:
- The enzyme participates in the N-end rule protein degradation pathway in certain bacteria, by attaching the primary destabilizing residue L-leucine to the N-termini of proteins that have an N-terminal L-aspartate or L-glutamate residue.
- Once modified, the proteins are recognized by EC 3.4.21.92. cf. EC 2.3.2.6 and EC 2.3.2.8.
Class: Transferases (EC 2.-.-.-) > Acyltransferases (EC 2.3.-.-) > Aminoacyltransferases (EC 2.3.2.-)
Rhea reactions: N-terminal L-glutamyl-[protein] + L-leucyl-tRNA(Leu) = N-terminal L-leucyl-L-glutamyl-[protein] + tRNA(Leu) + H(+) (RHEA:50412); N-terminal L-aspartyl-[protein] + L-leucyl-tRNA(Leu) = N-terminal L-leucyl-L-aspartyl-[protein] + tRNA(Leu) + H(+) (RHEA:50420)

Swiss-Prot proteins (191 in 191 organisms):
- Acidovorax ebreus (strain TPSY) (Diaphorobacter sp. (strain TPSY)): bpt (B9MJA6)
- Acidovorax sp. (strain JS42): bpt (A1W7D8)
- Acinetobacter baumannii (strain AB0057): bpt (B7I7S8)
- Acinetobacter baumannii (strain ACICU): bpt (B2HUQ9)
- Acinetobacter baumannii (strain ATCC 17978 / DSM 105126 / CIP 53.77 / LMG 1025 / NCDC KC755 / 5377): bpt (A3M311)
- Acinetobacter baumannii (strain AYE): bpt (B0V8X8)
- Acinetobacter baumannii (strain SDF): bpt (B0VTF8)
- Acinetobacter baylyi (strain ATCC 33305 / BD413 / ADP1): bpt (Q6FDS2)
- Aeromonas hydrophila subsp. hydrophila (strain ATCC 7966 / DSM 30187 / BCRC 13018 / CCUG 14551 / JCM 1027 / KCTC 2358 / NCIMB 9240 / NCTC 8049): bpt (A0KJD9)
- Aeromonas salmonicida (strain A449): bpt (A4SNL5)
- Afipia carboxidovorans (strain ATCC 49405 / DSM 1227 / KCTC 32145 / OM5) (Oligotropha carboxidovorans): bpt (B6JGH2)
- Agrobacterium fabrum (strain C58 / ATCC 33970) (Agrobacterium tumefaciens (strain C58)): bpt (Q8UG81)
- Albidiferax ferrireducens (strain ATCC BAA-621 / DSM 15236 / T118) (Rhodoferax ferrireducens): bpt (Q21VY8)
- Alcanivorax borkumensis (strain ATCC 700651 / DSM 11573 / NCIMB 13689 / SK2): bpt (Q0VQ13)
- Alkalilimnicola ehrlichii (strain ATCC BAA-1101 / DSM 17681 / MLHE-1): bpt (Q0A7X7)
- Aromatoleum aromaticum (strain DSM 19018 / LMG 30748 / EbN1) (Azoarcus sp. (strain EbN1)): bpt (Q5P1A8)
- Azorhizobium caulinodans (strain ATCC 43989 / DSM 5975 / JCM 20966 / LMG 6465 / NBRC 14845 / NCIMB 13405 / ORS 571): bpt (A8HXU1)
- Bordetella avium (strain 197N): bpt (Q2KW46)
- Bordetella bronchiseptica (strain ATCC BAA-588 / NCTC 13252 / RB50) (Alcaligenes bronchisepticus): bpt (Q7WGE5)
- Bordetella parapertussis (strain 12822 / ATCC BAA-587 / NCTC 13253): bpt (Q7W4W7)
- Bordetella pertussis (strain Tohama I / ATCC BAA-589 / NCTC 13251): bpt (Q7VTR8)
- Bordetella petrii (strain ATCC BAA-461 / DSM 12804 / CCUG 43448 / CIP 107267 / Se-1111R): bpt (A9I8M3)
- Bradyrhizobium diazoefficiens (strain JCM 10833 / BCRC 13528 / IAM 13628 / NBRC 14792 / USDA 110): bpt (Q89K72)
- Bradyrhizobium sp. (strain BTAi1 / ATCC BAA-1182): bpt (A5EKJ1)
- Bradyrhizobium sp. (strain ORS 278): bpt (A4YWA5)
- Brucella abortus (strain 2308): bpt (Q2YNA4)
- Brucella abortus (strain S19): bpt (B2S504)
- Brucella abortus biovar 1 (strain 9-941): bpt (Q57DZ4)
- Brucella anthropi (strain ATCC 49188 / DSM 6882 / CCUG 24695 / JCM 21032 / LMG 3331 / NBRC 15819 / NCTC 12168 / Alc 37) (Ochrobactrum anthropi): bpt (A6X1Z7)
- Brucella canis (strain ATCC 23365 / NCTC 10854 / RM-666): bpt (A9MAD7)
- Brucella melitensis biotype 1 (strain ATCC 23456 / CCUG 17765 / NCTC 10094 / 16M): bpt (P63646)
- Brucella melitensis biotype 2 (strain ATCC 23457): bpt (C0RI93)
- Brucella ovis (strain ATCC 25840 / 63/290 / NCTC 10512): bpt (A5VPT9)
- Brucella suis (strain ATCC 23445 / NCTC 10510): bpt (B0CL81)
- Brucella suis biovar 1 (strain 1330): bpt (P63647)
- Burkholderia ambifaria (strain ATCC BAA-244 / DSM 16087 / CCUG 44356 / LMG 19182 / AMMD) (Burkholderia cepacia (strain AMMD)): bpt (Q0BFQ9)
- Burkholderia ambifaria (strain MC40-6): bpt (B1YPI7)
- Burkholderia cenocepacia (strain ATCC BAA-245 / DSM 16553 / LMG 16656 / NCTC 13227 / J2315 / CF5610) (Burkholderia cepacia (strain J2315)): bpt (B4E8N5)
- Burkholderia cenocepacia (strain HI2424): bpt (A0K730)
- Burkholderia lata (strain ATCC 17760 / DSM 23089 / LMG 22485 / NCIMB 9086 / R18194 / 383): bpt (Q39GX4)
- Burkholderia mallei (strain ATCC 23344): bpt (Q62K46)
- Burkholderia mallei (strain NCTC 10229): bpt (A2S373)
- Burkholderia mallei (strain NCTC 10247): bpt (A3MJ99)
- Burkholderia mallei (strain SAVP1): bpt (A1V4A4)
- Burkholderia multivorans (strain ATCC 17616 / 249): bpt (A9AJX3)
- Burkholderia orbicola (strain AU 1054): bpt (Q1BWM3)
- Burkholderia orbicola (strain MC0-3): bpt (B1K0S5)
- Burkholderia pseudomallei (strain 1106a): bpt (A3NUS2)
- Burkholderia pseudomallei (strain 1710b): bpt (Q3JSS7)
- Burkholderia pseudomallei (strain 668): bpt (A3N926)
- Burkholderia pseudomallei (strain K96243): bpt (Q63TV2)
- Burkholderia thailandensis (strain ATCC 700388 / DSM 13276 / CCUG 48851 / CIP 106301 / E264): bpt (Q2SVM0)
- Burkholderia vietnamiensis (strain G4 / LMG 22486) (Burkholderia cepacia (strain R1808)): bpt (A4JE23)
- Campylobacter jejuni (strain RM1221): bpt (Q5HU66)
- Campylobacter jejuni subsp. doylei (strain ATCC BAA-1458 / RM4099 / 269.97): bpt (A7H303)
- Campylobacter jejuni subsp. jejuni serotype O:2 (strain ATCC 700819 / NCTC 11168): bpt (Q9PNQ6)
- Campylobacter jejuni subsp. jejuni serotype O:23/36 (strain 81-176): bpt (A1W023)
- Campylobacter jejuni subsp. jejuni serotype O:6 (strain 81116 / NCTC 11828): bpt (A8FM84)
- Caulobacter vibrioides (strain ATCC 19089 / CIP 103742 / CB 15) (Caulobacter crescentus): bpt (Q9A7Z5)
- Caulobacter vibrioides (strain NA1000 / CB15N) (Caulobacter crescentus): bpt (B8GVD8)
- Cellvibrio japonicus (strain Ueda107) (Pseudomonas fluorescens subsp. cellulosa): bpt (B3PL52)
- Cereibacter sphaeroides (strain ATCC 17023 / DSM 158 / JCM 6121 / CCUG 31486 / LMG 2827 / NBRC 12203 / NCIMB 8253 / ATH 2.4.1.) (Rhodobacter sphaeroides): bpt (Q3J340)
- Cereibacter sphaeroides (strain ATCC 17029 / ATH 2.4.9) (Rhodobacter sphaeroides): bpt (A3PJ90)
- Cereibacter sphaeroides (strain KD131 / KCTC 12085) (Rhodobacter sphaeroides): bpt (B9KRL8)
- Chelativorans sp. (strain BNC1): bpt (Q11JA2)
- Chromobacterium violaceum (strain ATCC 12472 / DSM 30191 / JCM 1249 / CCUG 213 / NBRC 12614 / NCIMB 9131 / NCTC 9757 / MK): bpt (Q7NX30)
- Chromohalobacter israelensis (strain ATCC BAA-138 / DSM 3043 / CIP 106854 / NCIMB 13768 / 1H11) (Chromohalobacter salexigens): bpt (Q1QUS3)
- Colwellia psychrerythraea (strain 34H / ATCC BAA-681) (Vibrio psychroerythus): bpt (Q480P3)
- Cupriavidus metallidurans (strain ATCC 43123 / DSM 2839 / NBRC 102507 / CH34) (Ralstonia metallidurans): bpt (Q1LP26)
- Cupriavidus necator (strain ATCC 17699 / DSM 428 / KCTC 22496 / NCIMB 10442 / H16 / Stanier 337) (Ralstonia eutropha): bpt (Q0KBT3)
- Cupriavidus pinatubonensis (strain JMP 134 / LMG 1197) (Cupriavidus necator (strain JMP 134)): bpt (Q472J5)
- Cupriavidus taiwanensis (strain DSM 17343 / BCRC 17206 / CCUG 44338 / CIP 107171 / LMG 19424 / R1) (Ralstonia taiwanensis (strain LMG 19424)): bpt (B3R4T1)
- Dechloromonas aromatica (strain RCB): bpt (Q47GT0)
- Delftia acidovorans (strain DSM 14801 / SPH-1): bpt (A9BME3)
- Dinoroseobacter shibae (strain DSM 16493 / NCIMB 14021 / DFL 12): bpt (A8LSL0)
- Ectopseudomonas mendocina (strain ymp) (Pseudomonas mendocina): bpt (A4XUY1)
- Gillisella ampelina (strain ATCC BAA-846 / DSM 112012 / S4) (Agrobacterium vitis): bpt (B9JV68)
- Gluconacetobacter diazotrophicus (strain ATCC 49037 / DSM 5601 / CCUG 37298 / CIP 103539 / LMG 7603 / PAl5): bpt (A9HRQ0)
- Gluconobacter oxydans (strain 621H) (Gluconobacter suboxydans): bpt (Q5FUV3)
- Granulibacter bethesdensis (strain ATCC BAA-1260 / CGDNIH1): bpt (Q0BTF8)
- Hahella chejuensis (strain KCTC 2396): bpt (Q2SJK9)
- Halorhodospira halophila (strain DSM 244 / SL1) (Ectothiorhodospira halophila (strain DSM 244 / SL1)): bpt (A1WWV3)
- Helicobacter hepaticus (strain ATCC 51449 / 3B1): bpt (P59794)
- Herminiimonas arsenicoxydans: bpt (A4G7T6)
- Hyphomonas neptunium (strain ATCC 15444): bpt (Q0C3S3)
- Jannaschia sp. (strain CCS1): bpt (Q28R42)
- Janthinobacterium sp. (strain Marseille) (Minibacterium massiliensis): bpt (A6T105)
- Leptospira borgpetersenii serovar Hardjo-bovis (strain JB197): bpt (Q04SK8)
- Leptospira borgpetersenii serovar Hardjo-bovis (strain L550): bpt (Q050N5)
- Leptospira interrogans serogroup Icterohaemorrhagiae serovar Lai (strain 56601): bpt (Q8F4R6)
- Leptospira interrogans serogroup Icterohaemorrhagiae serovar copenhageni (strain Fiocruz L1-130): bpt (Q72R21)
- Leptothrix cholodnii (strain ATCC 51168 / LMG 8142 / SP-6) (Leptothrix discophora (strain SP-6)): bpt (B1Y1E7)
- Maricaulis maris (strain MCS10) (Caulobacter maris): bpt (Q0APD6)
- Marinobacter nauticus (strain ATCC 700491 / DSM 11845 / VT8) (Marinobacter aquaeolei): bpt (A1U1G9)
- Mesorhizobium japonicum (strain LMG 29417 / CECT 9101 / MAFF 303099) (Mesorhizobium loti (strain MAFF 303099)): bpt (Q983E4)
- Methylibium petroleiphilum (strain ATCC BAA-1232 / LMG 22953 / PM1): bpt (A2SFU1)
- Methylobacillus flagellatus (strain ATCC 51484 / DSM 6875 / VKM B-1610 / KT): bpt1 (Q1H2E4)
- Methylobacterium nodulans (strain LMG 21967 / CNCM I-2342 / ORS 2060): bpt (B8IPM0)
- Methylobacterium sp. (strain 4-46): bpt (B0UJ71)
- Methylorubrum extorquens (strain CM4 / NCIMB 13688) (Methylobacterium extorquens): bpt (B7KPZ2)
- Methylorubrum extorquens (strain PA1) (Methylobacterium extorquens): bpt (A9VY56)
- Methylorubrum populi (strain ATCC BAA-705 / NCIMB 13946 / BJ001) (Methylobacterium populi): bpt (B1ZJU3)
- Nitrobacter hamburgensis (strain DSM 10229 / NCIMB 13809 / X14): bpt (Q1QL63)
- Nitrobacter winogradskyi (strain ATCC 25391 / DSM 10237 / CIP 104748 / NCIMB 11846 / Nb-255): bpt (Q3SRC0)
- Nitrosococcus oceani (strain ATCC 19707 / BCRC 17464 / JCM 30415 / NCIMB 11848 / C-107): bpt (Q3J7Z6)
- Nitrosomonas europaea (strain ATCC 19718 / CIP 103999 / KCTC 2705 / NBRC 14298): bpt (Q82ST4)
- Nitrosospira multiformis (strain ATCC 25196 / NCIMB 11849 / C 71): bpt (Q2Y5H6)
- Novosphingobium aromaticivorans (strain ATCC 700278 / DSM 12444 / CCUG 56034 / CIP 105152 / NBRC 16084 / F199): bpt (Q2G9C7)
- Paraburkholderia phymatum (strain DSM 17167 / CIP 108236 / LMG 21445 / STM815) (Burkholderia phymatum): bpt (B2JKL8)
- Paraburkholderia phytofirmans (strain DSM 17436 / LMG 22146 / PsJN) (Burkholderia phytofirmans): bpt (B2T3H8)
- Paraburkholderia xenovorans (strain LB400): bpt (Q13ZM2)
- Paracidovorax citrulli (strain AAC00-1) (Acidovorax citrulli): bpt (A1TRT1)
- Paracoccus denitrificans (strain Pd 1222): bpt (A1B416)
- Paramagnetospirillum magneticum (strain ATCC 700264 / AMB-1) (Magnetospirillum magneticum): bpt (Q2W440)
- Parvibaculum lavamentivorans (strain DS-1 / DSM 13023 / NCIMB 13966): bpt (A7HX57)
- Phenylobacterium zucineum (strain HLK1): bpt (B4RBQ2)
- Polaromonas naphthalenivorans (strain CJ2): bpt (A1VN09)
- Polaromonas sp. (strain JS666 / ATCC BAA-500): bpt (Q12B44)
- Polynucleobacter asymbioticus (strain DSM 18221 / CIP 109841 / QLW-P1DMWA-1) (Polynucleobacter necessarius subsp. asymbioticus): bpt (A4SWU6)
- Polynucleobacter necessarius subsp. necessarius (strain STIR1): bpt (B1XV76)
- Pseudoalteromonas atlantica (strain T6c / ATCC BAA-1087): bpt (Q15TA0)
- Pseudomonas aeruginosa (strain ATCC 15692 / DSM 22644 / CIP 104116 / JCM 14847 / LMG 12228 / 1C / PRS 101 / PAO1): bpt (Q9I0M0)
- Pseudomonas aeruginosa (strain LESB58): bpt (B7UV23)
- Pseudomonas aeruginosa (strain UCBPP-PA14): bpt (Q02NB0)
- Pseudomonas entomophila (strain DSM 28517 / CCUG 61470 / CECT 7985 / L48): bpt (Q1IBD6)
- Pseudomonas fluorescens (strain ATCC BAA-477 / NRRL B-23932 / Pf-5): bpt (Q4K9V0)
- Pseudomonas fluorescens (strain Pf0-1): bpt (Q3KA78)
- Pseudomonas fluorescens (strain SBW25): bpt (C3JY60)
- Pseudomonas paraeruginosa (strain DSM 24068 / PA7) (Pseudomonas aeruginosa (strain PA7)): bpt (A6V4G8)
- Pseudomonas putida (strain ATCC 47054 / DSM 6125 / CFBP 8728 / NCIMB 11950 / KT2440): bpt (Q88FS6)
- Pseudomonas putida (strain ATCC 700007 / DSM 6899 / JCM 31910 / BCRC 17059 / LMG 24140 / F1): bpt (A5W1H0)
- Pseudomonas putida (strain GB-1): bpt (B0KLX4)
- Pseudomonas putida (strain W619): bpt (B1JBE6)
- Pseudomonas savastanoi pv. phaseolicola (strain 1448A / Race 6) (Pseudomonas syringae pv. phaseolicola (strain 1448A / Race 6)): bpt (Q48H68)
- Pseudomonas syringae pv. syringae (strain B728a): bpt (Q4ZRK9)
- Pseudomonas syringae pv. tomato (strain ATCC BAA-871 / DC3000): bpt (Q87ZS3)
- Ralstonia nicotianae (strain ATCC BAA-1114 / GMI1000) (Ralstonia solanacearum): bpt (Q8XYZ0)
- Ralstonia pickettii (strain 12J): bpt (B2UFW5)
- Rhizobium etli (strain ATCC 51251 / DSM 11541 / JCM 21823 / NBRC 15573 / CFN 42): bpt (Q2KA31)
- Rhizobium johnstonii (strain DSM 114642 / LMG 32736 / 3841) (Rhizobium leguminosarum bv. viciae): bpt (Q1MIV1)
- Rhizobium leguminosarum bv. trifolii (strain WSM2304): bpt (B5ZX28)
- Rhizobium meliloti (strain 1021) (Ensifer meliloti) (Sinorhizobium meliloti): bpt (Q92KF8)
- Rhizobium rhizogenes (strain K84 / ATCC BAA-868) (Agrobacterium radiobacter): bpt (B9JCW7)
- Rhizorhabdus wittichii (strain DSM 6014 / CCUG 31198 / JCM 15750 / NBRC 105917 / EY 4224 / RW1) (Sphingomonas wittichii): bpt (A5V8Y6)
- Rhodopseudomonas palustris (strain ATCC BAA-98 / CGA009): bpt (Q6N6A7)
- Rhodopseudomonas palustris (strain BisA53): bpt (Q07M86)
- Rhodopseudomonas palustris (strain BisB18): bpt (Q214I7)
- Rhodopseudomonas palustris (strain BisB5): bpt (Q136V2)
- Rhodopseudomonas palustris (strain HaA2): bpt (Q2IWT7)
- Rhodopseudomonas palustris (strain TIE-1): bpt (B3QJI8)
- Rhodospirillum rubrum (strain ATCC 11170 / ATH 1.1.1 / DSM 467 / LMG 4362 / NCIMB 8255 / S1): bpt (Q2RTA0)
- Roseobacter denitrificans (strain ATCC 33942 / OCh 114) (Erythrobacter sp. (strain OCh 114)) (Roseobacter denitrificans): bpt (Q165K9)
- Ruegeria pomeroyi (strain ATCC 700808 / DSM 15171 / DSS-3) (Silicibacter pomeroyi): bpt (Q5LQC3)
- Ruegeria sp. (strain TM1040) (Silicibacter sp.): bpt (Q1GIA1)
- Saccharophagus degradans (strain 2-40 / ATCC 43961 / DSM 17024): bpt (Q21K29)
- Shewanella amazonensis (strain ATCC BAA-1098 / SB2B): bpt (A1S7A3)
- Shewanella oneidensis (strain ATCC 700550 / JCM 31522 / CIP 106686 / LMG 19005 / NCIMB 14063 / MR-1): bpt (Q8EDW7)
- Shewanella putrefaciens (strain CN-32 / ATCC BAA-453): bpt (A4Y7L3)
- Shewanella sp. (strain ANA-3): bpt (A0KW19)
- Shewanella sp. (strain MR-4): bpt (Q0HJP1)
- Shewanella sp. (strain MR-7): bpt (Q0HVY7)
- Sinorhizobium medicae (strain WSM419) (Ensifer medicae): bpt (A6U7N6)
- Sphingomonas elodea: bpt (P59795)
- Sphingopyxis alaskensis (strain DSM 13593 / LMG 18877 / RB2256) (Sphingomonas alaskensis): bpt (Q1GWA7)
- Stenotrophomonas maltophilia (strain K279a): bpt (B2FTC1)
- Stenotrophomonas maltophilia (strain R551-3): bpt (B4SP02)
- Stutzerimonas stutzeri (strain A1501) (Pseudomonas stutzeri): bpt (A4VLV4)
- Teredinibacter turnerae (strain ATCC 39867 / T7901): bpt (C5BIJ7)
- Thiobacillus denitrificans (strain ATCC 25259 / T1): bpt (Q3SH94)
- Variovorax paradoxus (strain S110): bpt (C5CYP5)
- Verminephrobacter eiseniae (strain EF01-2): bpt (A1WNY2)
- Vibrio campbellii (strain ATCC BAA-1116): bpt (A7N1L8)
- Vibrio cholerae serotype O1 (strain ATCC 39315 / El Tor Inaba N16961): bpt (Q9KRA6)
- Vibrio cholerae serotype O1 (strain ATCC 39541 / Classical Ogawa 395 / O395): bpt (A5F7F2)
- Vibrio cholerae serotype O1 (strain M66-2): bpt (C3LN58)
- Vibrio parahaemolyticus serotype O3:K6 (strain RIMD 2210633): bpt (Q87QY2)
- Vibrio vulnificus (strain CMCP6): bpt (Q8DAR7)
- Vibrio vulnificus (strain YJ016): bpt (Q7MJ43)
- Xanthobacter versatilis: bpt (A7INB9)
- Xanthomonas campestris pv. campestris (strain 8004): bpt (Q4US26)
- Xanthomonas campestris pv. campestris (strain ATCC 33913 / DSM 3586 / NCPPB 528 / LMG 568 / P 25): bpt (Q8PBH8)
- Xanthomonas campestris pv. campestris (strain B100): bpt (B0RY43)
- Xanthomonas citri pv. citri (strain 306): bpt (Q8PN34)
- Xanthomonas euvesicatoria pv. vesicatoria (strain 85-10) (Xanthomonas campestris pv. vesicatoria): bpt (Q3BW59)
- Xanthomonas oryzae pv. oryzae (strain KACC10331 / KXO85): bpt (Q5H2F6)
- Xanthomonas oryzae pv. oryzae (strain MAFF 311018): bpt (Q2P5C8)
- Xanthomonas oryzae pv. oryzae (strain PXO99A): bpt (B2STA8)
- Xylella fastidiosa (strain 9a5c): bpt (Q9PEL0)
- Xylella fastidiosa (strain M12): bpt (B0U219)
- Xylella fastidiosa (strain M23): bpt (B2I7M5)
- Xylella fastidiosa (strain Temecula1 / ATCC 700964): bpt (Q87EJ8)
